Mitomycin
organism not stated, Comparative Toxicogenomics Database, MeSH D016685

Interactions in context:
- BCL2 protein inhibits the reaction [Mitomycin results in increased cleavage of and results in increased activity of CASP8 protein] (PMID 12181741)
- BCL2 protein inhibits the reaction [Mitomycin results in increased cleavage of and results in increased activity of CASP9 protein] (PMID 12181741)
- LPO protein inhibits the reaction [sodium borohydride results in increased reduction of Mitomycin] (PMID 11457837)
- MPO protein inhibits the reaction [sodium borohydride results in increased reduction of Mitomycin] (PMID 11457837)
- NQO1 protein results in increased activity of Mitomycin (PMID 12588957)

Effects on cell and tissue processes:
- BCL2 protein inhibits the reaction [Mitomycin results in increased apoptotic process], in Breast, Cell Line, Tumor (PMID 12181741)
- Mitomycin results in increased apoptotic process, in Stomach, Cell Line, Tumor (PMID 9815832)
- safingol promotes the reaction [Mitomycin results in increased apoptotic process], in Stomach, Cell Line, Tumor (PMID 9815832)
- [Mitomycin co-treated with CALR protein] results in increased cell death, in Lower Extremity (PMID 17187072)
- Mitomycin promotes the reaction [Bleomycin results in increased DNA catabolic process] (PMID 7062279)
- Mitomycin results in increased DNA catabolic process (PMID 19183515)
